SEM1 (SGD:S000007235)
GO-CAM causal activity model. Organism: Saccharomyces cerevisiae S288C.

Annotated activities:
- SEM1 acts in mRNA export from nucleus [PMID 19061648]
- SEM1 acts in SAGA complex localization to transcription regulatory region [PMID 23599000]
- SEM1 acts in ubiquitin-dependent protein catabolic process [PMID 15572408]
- SEM1 acts in filamentous growth [PMID 9927667]
- SEM1 acts in regulation of cell cycle [PMID 10373512]
- SEM1 has no recorded molecular function [GO_REF:0000015]
- SEM1 acts in maintenance of DNA trinucleotide repeats [PMID 23620289]
- SEM1 acts in proteasome-mediated ubiquitin-dependent protein catabolic process [PMID 15117943]
- SEM1 acts in proteasome assembly [PMID 19217412]
Other statements:
- SEM1 (located in cytosol) [PMID 9927667]
- SEM1 (located in proteasome storage granule) [PMID 18504300]
- SEM1 (part of proteasome regulatory particle, lid subcomplex) [PMID 15572408]
- SEM1 (part of transcription export complex 2) [PMID 19289793]